frizzled/taste2 (frizzled/taste2 GPCRs)
Signalling relations curated in SPIKE. Organism: Homo sapiens.

- Family with members: FZD4